FZD5
Organism: Homo sapiens
Identifier: Q13467
Protein name: Frizzled-5

Regulation collected from pathway and interaction resources:
WNT7A (Protein Wnt-7a) activates FZD5 [CancerCellMap, CellCall, CellTalkDB, Cui2007, EMBRACE, Fantom5, HPMR, HPRD, NetPath, Ramilowski2015, SPIKE, STRING, SignaLink3, Wang, connectomeDB2020, iTALK; PMID 1285772412857720, 12857724, 18567805, 23331499]
WNT10B (Protein Wnt-10b) activates FZD5 [SIGNOR, SignaLink3, Wang; PMID 12055200, 11092808, 23331499]
WNT3A (Protein Wnt-3a) activates FZD5 [CellCall, CellTalkDB, EMBRACE, Fantom5, NetPath, Ramilowski2015, STRING, Wang, connectomeDB2020, iTALK; PMID 24032637, 22753465, 17117926]
WNT9B (Protein Wnt-9b) activates FZD5 [CellCall, Wang, connectomeDB2020; PMID 25892522, 28733458, 30978219]
WNT2 (Protein Wnt-2) activates FZD5 [CellCall, CellTalkDB, Fantom5, Ramilowski2015, STRING, Wang, connectomeDB2020, iTALK; PMID 24032637, 18302287]
WNT5A (Protein Wnt-5a) activates FZD5 [CellCall, CellChatDB, CellPhoneDB, CellTalkDB, EMBRACE, Fantom5, HPRD, Ramilowski2015, SIGNOR, SPIKE, STRING, SignaLink3, Wang, connectomeDB2020, iTALK; PMID 9054360, 23331499]
BAMBI (BMP and activin membrane-bound inhibitor homolog) activates FZD5 [SIGNOR; PMID 2662247]
CTHRC1 (Collagen triple helix repeat-containing protein 1) acts on FZD5 [CellTalkDB, Cellinker, EMBRACE, Fantom5, Ramilowski2015, STRING, connectomeDB2020, iTALK; PMID 18606138]
ROR2 (Tyrosine-protein kinase transmembrane receptor ROR2) activates FZD5 [CellChatDB-cofactors, Cui2007, HPRD, NetPath, PhosphoPoint, SPIKE, Wang; PMID 12839624]
SCYL2 (SCY1-like protein 2) inhibits FZD5 [SPIKE; PMID 19643732]
SFRP2 (Secreted frizzled-related protein 2) inhibits FZD5 [CellCall, CellTalkDB, Wang, connectomeDB2020; PMID 28840375]
WNT1 (Proto-oncogene Wnt-1) activates FZD5 [CellCall, CellTalkDB, EMBRACE, Fantom5, STRING, Wang, iTALK; PMID 32196115]
WNT10A (Protein Wnt-10a) activates FZD5 [CellCall, Wang, connectomeDB2020; PMID 28733458]
WNT3 (Proto-oncogene Wnt-3) activates FZD5 [CellCall, CellTalkDB, EMBRACE, Fantom5, STRING, Wang, iTALK; PMID 32196115]
WNT7B (Protein Wnt-7b) activates FZD5 [CellCall, Wang, connectomeDB2020; PMID 28733458]
WNT8A (Protein Wnt-8a) activates FZD5 [CellCall, Wang, connectomeDB2020; PMID 28733458]
ZNRF3 (E3 ubiquitin-protein ligase ZNRF3) inhibits FZD5 [KEGG-MEDICUS, SIGNOR; PMID 22575959]
Signalling regulators without a cited paper, each inhibits FZD5: CSNK1G1, SFRP1, SFRP4, SFRP5 [Wang]; RNF43 [KEGG-MEDICUS]
Signalling regulators without a cited paper, each activates FZD5: ROR1, RYK [CellChatDB-cofactors]; WNT11, WNT5B [CellCall, CellChatDB, Wang]; WNT16, WNT2B, WNT4, WNT6, WNT8B, WNT9A [Wang]
HIF1A (Hypoxia-inducible factor 1-alpha) regulates transcription of FZD5 [HTRIdb; PMID 19828020]
SOX4 (Transcription factor SOX-4) induces transcription of FZD5 [ExTRI, NTNU.Curated; PMID 19147588]
hsa-miR-23a-3p targets the mRNA of FZD5 [miRTarBase; PMID 25422915]
hsa-miR-24-3p targets the mRNA of FZD5 [miRTarBase; PMID 37575527]
hsa-miR-934 targets the mRNA of FZD5 [miRTarBase; PMID 32459171]
Binding partners, no direction known: FZD5 [HINT, NetPath; PMID 28377511, 18567805]; PSMD4 [Cui2007, Wang]

Intercellular roles and location: adhesion, cell surface, extracellular, intracellular, matrix adhesion, plasma membrane, plasma membrane transmembrane, receptor, tight junction, transmembrane
NetPath pathways: Wnt
SignaLink pathways: WNT